SGPP2 (Homo sapiens): relations recorded in Recon X
These relations were computed from reaction records, so a cited paper may support only one of the underlying steps.

SGPP2 catalyses a step that follows the step catalysed by FLAD1 [PMID 14977409, 16643857, 17049878, 17466261].
SGPP2 catalyses a step that precedes the step catalysed by DEGS1 [PMID 9188692, 14977409, 17466261]; ENPP1 [PMID 1315502, 14977409, 17466261]; PRODH2 [PMID 10192398, 14977409, 17466261].
SGPP2 controls transport of the chemical FAD [PMID 14977409, 17466261].